Pathway figure: Prognostic Role and Significance of Dll4 and Toll-like Receptors in Cancer Development
Paper: The Prognostic Role and Significance of Dll4 and Toll-like Receptors in Cancer Development. Zacharias Fasoulakis, et al. Cancers (Basel). 2022 Apr;14(7):1649. PMC8996945, F2
Text mining of the figure suggests these Homo sapiens genes: JAG1, JAG2, DLL1, HEY

Caption: The notch pathway. Construction of the receptor in the endoplasmic reticulum and Golgi is followed by cleavage of NECD from TM-NICD with the converting enzyme TACE. The processed NECD is endosome-transported in the-signal sending-cell plasma membrane where it is recycled. γ-secretase releases NICD from TM in the signal-receiving cell and the NICD part enters nucleus and with the activation of CSL transcription factor complex allows nuclear translocation resulting in activation of the canonical notch target genes (Permission by Yap LF, Lee D, Khairuddin A, Pairan MF, Puspita B, Siar CH, Paterson IC. The opposing roles of NOTCH signaling in head and neck cancer: a mini review. Oral Dis. October 2015;21(7):850-7. doi: 10.1111/odi.12309. Epub 2015 Jan 29. PMID: 25580884).
